Lipid and Alzheimer’s disease genes associated with healthy aging and longevity in healthy oldest-old
Lipid and Alzheimer’s disease genes associated with healthy aging and longevity in healthy oldest-old. Lauren C. Tindale, et al. Oncotarget. 2017 Mar 28;8(13):20612-20621. PMC5400530, F1

The diagram was created using QIAGEN's Ingenuity® Pathway Analysis software.

Candidate Homo sapiens genes, from OCR of the figure and alias matching: TGFB1, LPA, APP, CRYL1, KHDRBS2, HP, APOE, APOC1, HFE, APOA1, ADIPOQ, APC, PPARG, MTTP, CETP, APOB
